# CNAG_04514 regulon (part 1 of 2)

Organism: Cryptococcus neoformans H99
Source: YEASTRACT+
Targets: 3798 genes: 0 with DNA binding evidence, 3798 with expression evidence, 0 with both
Sign: positive means that the factor raises the gene's expression

RNA-seq analysis - WT vs TF Deletion (indirect evidence; PMID 34624015). Strain H99. Condition: Cells grown in YPD liquid medium at 30°C for 12 hrs, diluted to A600 5.0, and spotted onto YPGlcN solid medium (1% yeast extract, 2% Bacto Peptone, 2% glucosamine, 2% Bacto Agar). Incubated at 30°C and harvested at 12 hrs. Genes positively regulated (1707):
CNAG_00005, CNAG_00010, CNAG_00015, CNAG_00023, CNAG_00025, CNAG_00027, CNAG_00035, CNAG_00036, CNAG_07307, CNAG_00039, CNAG_00045, CNAG_00047, CNAG_00048, CNAG_00053, CNAG_00055, CNAG_00064, CNAG_00070, CNAG_07947, CNAG_00077, CNAG_00080, CNAG_00106, CNAG_00123, CNAG_00124, CNAG_07313, CNAG_00128,
CNAG_00131, CNAG_00132, CNAG_00137, CNAG_00147, CNAG_00156, CNAG_00157, CNAG_00158, CNAG_00160, CNAG_07315, CNAG_00177, CNAG_00178, CNAG_00183, CNAG_00184, CNAG_00190, CNAG_00192, CNAG_07316, CNAG_07320, CNAG_07324, CNAG_07327, CNAG_07328, CNAG_07333, CNAG_07334, CNAG_07029, CNAG_07027, CNAG_07340,
CNAG_07341, CNAG_00239, CNAG_00242, CNAG_07344, CNAG_00246, CNAG_00248, CNAG_00249, CNAG_00251, CNAG_00255, CNAG_00264, CNAG_00269, CNAG_00272, CNAG_00274, CNAG_00275, CNAG_00276, CNAG_00284, CNAG_00290, CNAG_00300, CNAG_00301, CNAG_00302, CNAG_00303, CNAG_00308, CNAG_00309, CNAG_00319, CNAG_00330,
CNAG_00331, CNAG_00332, CNAG_00336, CNAG_00337, CNAG_00354, CNAG_00355, CNAG_00359, CNAG_00366, CNAG_00376, CNAG_00378, CNAG_07358, CNAG_00388, CNAG_00397, CNAG_00399, CNAG_00404, CNAG_00405, CNAG_00407, CNAG_00416, CNAG_00419, CNAG_00425, CNAG_07359, CNAG_00433, CNAG_00436, CNAG_00437, CNAG_00438,
CNAG_00445, CNAG_00452, CNAG_00457, CNAG_00460, CNAG_00461, CNAG_00463, CNAG_00472, CNAG_00474, CNAG_00485, CNAG_00490, CNAG_00492, CNAG_00493, CNAG_07364, CNAG_00495, CNAG_00498, CNAG_00499, CNAG_00500, CNAG_00501, CNAG_00507, CNAG_00508, CNAG_00515, CNAG_00524, CNAG_00525, CNAG_00526, CNAG_00528,
CNAG_00532, CNAG_00537, CNAG_00542, CNAG_00543, CNAG_00544, CNAG_00545, CNAG_00546, CNAG_00547, CNAG_07955, CNAG_07367, CNAG_00558, CNAG_00565, CNAG_00568, CNAG_00572, CNAG_07369, CNAG_00581, CNAG_00583, CNAG_00586, CNAG_00587, CNAG_00588, CNAG_00591, CNAG_00596, CNAG_00597, CNAG_00598, CNAG_00604,
CNAG_00606, CNAG_00625, CNAG_00627, CNAG_00632, CNAG_00634, CNAG_00637, CNAG_00642, CNAG_00644, CNAG_07959, CNAG_00647, CNAG_00648, CNAG_00651, CNAG_00652, CNAG_00653, CNAG_00663, CNAG_00664, CNAG_00668, CNAG_00674, CNAG_00679, CNAG_00682, CNAG_00691, CNAG_00692, CNAG_00695, CNAG_00696, CNAG_00711,
CNAG_00717, CNAG_00728, CNAG_00730, CNAG_00732, CNAG_00736, CNAG_00738, CNAG_00751, CNAG_00759, CNAG_00765, CNAG_00776, CNAG_00777, CNAG_00778, CNAG_00782, CNAG_00787, CNAG_00789, CNAG_00795, CNAG_00796, CNAG_00797, CNAG_00798, CNAG_07961, CNAG_00802, CNAG_00803, CNAG_00807, CNAG_00813, CNAG_00814,
CNAG_00816, CNAG_00818, CNAG_00823, CNAG_00825, CNAG_00826, CNAG_00827, CNAG_00828, CNAG_00829, CNAG_00839, CNAG_00840, CNAG_07386, CNAG_00855, CNAG_07389, CNAG_00858, CNAG_00859, CNAG_06801, CNAG_06797, CNAG_06792, CNAG_06786, CNAG_06785, CNAG_06784, CNAG_06780, CNAG_06777, CNAG_06776, CNAG_06772,
CNAG_06771, CNAG_06765, CNAG_06764, CNAG_06762, CNAG_06760, CNAG_06749, CNAG_06748, CNAG_06731, CNAG_06728, CNAG_06727, CNAG_06726, CNAG_06722, CNAG_06715, CNAG_06706, CNAG_06703, CNAG_03599, CNAG_03607, CNAG_03637, CNAG_03638, CNAG_03642, CNAG_03643, CNAG_03644, CNAG_03650, CNAG_03657, CNAG_03659,
CNAG_03666, CNAG_03668, CNAG_03670, CNAG_03673, CNAG_03674, CNAG_03677, CNAG_03680, CNAG_03689, CNAG_07474, CNAG_03696, CNAG_03697, CNAG_03709, CNAG_03713, CNAG_03728, CNAG_03729, CNAG_03732, CNAG_03733, CNAG_03734, CNAG_07476, CNAG_03751, CNAG_07479, CNAG_07480, CNAG_07203, CNAG_03763, CNAG_03764,
CNAG_03768, CNAG_03775, CNAG_07076, CNAG_03783, CNAG_03784, CNAG_03790, CNAG_03795, CNAG_03796, CNAG_03797, CNAG_03805, CNAG_03806, CNAG_03807, CNAG_03808, CNAG_03825, CNAG_03829, CNAG_03832, CNAG_03833, CNAG_03834, CNAG_03836, CNAG_03837, CNAG_03842, CNAG_03844, CNAG_03846, CNAG_03848, CNAG_03851,
CNAG_03852, CNAG_03855, CNAG_03856, CNAG_03857, CNAG_03858, CNAG_03867, CNAG_03870, CNAG_03876, CNAG_03881, CNAG_03882, CNAG_03884, CNAG_03893, CNAG_03894, CNAG_03896, CNAG_03899, CNAG_03903, CNAG_03908, CNAG_03909, CNAG_03910, CNAG_03911, CNAG_03914, CNAG_03918, CNAG_03924, CNAG_03934, CNAG_03938,
CNAG_07486, CNAG_03952, CNAG_03958, CNAG_03973, CNAG_03978, CNAG_03981, CNAG_03998, CNAG_03999, CNAG_04003, CNAG_04006, CNAG_04008, CNAG_04009, CNAG_04012, CNAG_04013, CNAG_04016, CNAG_07489, CNAG_04025, CNAG_04036, CNAG_04039, CNAG_04040, CNAG_04060, CNAG_04078, CNAG_04084, CNAG_04085, CNAG_04086,
CNAG_04090, CNAG_04094, CNAG_04096, CNAG_07498, CNAG_06973, CNAG_07499, CNAG_03076, CNAG_03063, CNAG_03059, CNAG_03056, CNAG_03050, CNAG_03027, CNAG_03024, CNAG_03021, CNAG_03019, CNAG_03018, CNAG_03016, CNAG_03011, CNAG_03010, CNAG_03008, CNAG_03007, CNAG_03006, CNAG_03002, CNAG_02990, CNAG_02985,
CNAG_02983, CNAG_02978, CNAG_02975, CNAG_02966, CNAG_02965, CNAG_02964, CNAG_02958, CNAG_07508, CNAG_07512, CNAG_02934, CNAG_02933, CNAG_02932, CNAG_02927, CNAG_02925, CNAG_02924, CNAG_02921, CNAG_07513, CNAG_02900, CNAG_02897, CNAG_02883, CNAG_02877, CNAG_02874, CNAG_02872, CNAG_02865, CNAG_02862,
CNAG_02855, CNAG_02851, CNAG_02848, CNAG_02841, CNAG_02839, CNAG_02828, CNAG_02818, CNAG_02809, CNAG_02799, CNAG_02789, CNAG_02788, CNAG_02774, CNAG_02764, CNAG_02744, CNAG_02735, CNAG_02728, CNAG_02719, CNAG_02716, CNAG_02711, CNAG_02708, CNAG_02707, CNAG_02706, CNAG_02705, CNAG_07525, CNAG_02702,
CNAG_02700, CNAG_02699, CNAG_02694, CNAG_02693, CNAG_07527, CNAG_02688, CNAG_02685, CNAG_02684, CNAG_02681, CNAG_02666, CNAG_02665, CNAG_02662, CNAG_02661, CNAG_02660, CNAG_07531, CNAG_07532, CNAG_07538, CNAG_07545, CNAG_07549, CNAG_07550, CNAG_07555, CNAG_07970, CNAG_02606, CNAG_02603, CNAG_02602,
CNAG_02601, CNAG_02596, CNAG_02595, CNAG_02593, CNAG_02587, CNAG_02586, CNAG_02585, CNAG_02581, CNAG_02579, CNAG_02576, CNAG_02570, CNAG_02562, CNAG_07971, CNAG_07972, CNAG_06884, CNAG_07580, CNAG_06890, CNAG_06897, CNAG_06898, CNAG_06901, CNAG_06902, CNAG_06904, CNAG_06910, CNAG_06912, CNAG_06915,
CNAG_06917, CNAG_06921, CNAG_06926, CNAG_07793, CNAG_04933, CNAG_04939, CNAG_07794, CNAG_04943, CNAG_04945, CNAG_04946, CNAG_04947, CNAG_04950, CNAG_04963, CNAG_07797, CNAG_07799, CNAG_04974, CNAG_04978, CNAG_04979, CNAG_04987, CNAG_04988, CNAG_04992, CNAG_04993, CNAG_07802, CNAG_05000, CNAG_05002,
CNAG_05003, CNAG_05005, CNAG_05012, CNAG_05015, CNAG_05025, CNAG_05027, CNAG_05031, CNAG_05036, CNAG_05037, CNAG_05038, CNAG_05042, CNAG_05061, CNAG_05066, CNAG_05067, CNAG_05068, CNAG_05071, CNAG_05072, CNAG_05075, CNAG_05076, CNAG_05080, CNAG_07809, CNAG_05089, CNAG_05090, CNAG_05109, CNAG_05113,
CNAG_05114, CNAG_05115, CNAG_05116, CNAG_05117, CNAG_05119, CNAG_07812, CNAG_05129, CNAG_05136, CNAG_05138, CNAG_05139, CNAG_05142, CNAG_05147, CNAG_05155, CNAG_05156, CNAG_05158, CNAG_05159, CNAG_05160, CNAG_05161, CNAG_07818, CNAG_05180, CNAG_05181, CNAG_05186, CNAG_05187, CNAG_05188, CNAG_05192,
CNAG_05193, CNAG_05198, CNAG_05201, CNAG_05218, CNAG_05220, CNAG_05229, CNAG_05243, CNAG_07976, CNAG_05251, CNAG_05252, CNAG_05253, CNAG_05256, CNAG_05258, CNAG_05263, CNAG_05264, CNAG_05277, CNAG_05278, CNAG_05281, CNAG_05289, CNAG_05293, CNAG_05294, CNAG_05298, CNAG_05302, CNAG_05303, CNAG_05304,
CNAG_05306, CNAG_05312, CNAG_05315, CNAG_05316, CNAG_05319, CNAG_05320, CNAG_05324, CNAG_07831, CNAG_05325, CNAG_07832, CNAG_05326, CNAG_07977, CNAG_06876, CNAG_06875, CNAG_06873, CNAG_06872, CNAG_06870, CNAG_06869, CNAG_06862, CNAG_06854, CNAG_06853, CNAG_06845, CNAG_07402, CNAG_06839, CNAG_06838,
CNAG_06835, CNAG_06834, CNAG_06827, CNAG_06823, CNAG_06822, CNAG_06819, CNAG_07405, CNAG_06818, CNAG_06817, CNAG_06816, CNAG_06815, CNAG_06814, CNAG_06812, CNAG_06809, CNAG_06804, CNAG_07406, CNAG_06971, CNAG_06980, CNAG_01456, CNAG_01452, CNAG_01448, CNAG_01445, CNAG_01442, CNAG_01441, CNAG_01421,
CNAG_01420, CNAG_01414, CNAG_01411, CNAG_01406, CNAG_01402, CNAG_01391, CNAG_07421, CNAG_01373, CNAG_01368, CNAG_01367, CNAG_01360, CNAG_01358, CNAG_01357, CNAG_01356, CNAG_01352, CNAG_01347, CNAG_01343, CNAG_01339, CNAG_01334, CNAG_07425, CNAG_01322, CNAG_01314, CNAG_01313, CNAG_07427, CNAG_01298,
CNAG_01278, CNAG_01272, CNAG_01266, CNAG_01265, CNAG_01258, CNAG_01256, CNAG_01255, CNAG_01252, CNAG_01251, CNAG_01244, CNAG_01239, CNAG_07981, CNAG_01237, CNAG_01233, CNAG_01232, CNAG_01230, CNAG_07432, CNAG_01223, CNAG_01216, CNAG_01208, CNAG_01207, CNAG_01194, CNAG_01193, CNAG_01190, CNAG_01186,
CNAG_01185, CNAG_01177, CNAG_01174, CNAG_01169, CNAG_01167, CNAG_01164, CNAG_01163, CNAG_01159, CNAG_01151, CNAG_01150, CNAG_01149, CNAG_01138, CNAG_01131, CNAG_01122, CNAG_01121, CNAG_01118, CNAG_01116, CNAG_01109, CNAG_01108, CNAG_01106, CNAG_01100, CNAG_01087, CNAG_01081, CNAG_01076, CNAG_01075,
CNAG_01073, CNAG_01071, CNAG_01070, CNAG_07442, CNAG_07443, CNAG_01061, CNAG_07444, CNAG_01048, CNAG_01040, CNAG_01034, CNAG_01027, CNAG_01026, CNAG_01017, CNAG_01016, CNAG_01015, CNAG_01013, CNAG_01009, CNAG_01004, CNAG_01001, CNAG_00998, CNAG_00996, CNAG_00979, CNAG_00964, CNAG_07447, CNAG_00941,
CNAG_00939, CNAG_00938, CNAG_00937, CNAG_00926, CNAG_00925, CNAG_00924, CNAG_00919, CNAG_00915, CNAG_00914, CNAG_07449, CNAG_07450, CNAG_00905, CNAG_00903, CNAG_00897, CNAG_00896, CNAG_00893, CNAG_00890, CNAG_00889, CNAG_00887, CNAG_00879, CNAG_00876, CNAG_00875, CNAG_00864, CNAG_07458, CNAG_00863,
CNAG_00860, CNAG_02557, CNAG_02556, CNAG_02554, CNAG_02552, CNAG_02549, CNAG_02541, CNAG_02539, CNAG_02538, CNAG_02532, CNAG_02531, CNAG_02528, CNAG_02526, CNAG_02525, CNAG_02524, CNAG_02523, CNAG_02519, CNAG_02517, CNAG_02516, CNAG_02515, CNAG_02514, CNAG_02511, CNAG_02510, CNAG_02505, CNAG_02500,
CNAG_02498, CNAG_02497, CNAG_02493, CNAG_02492, CNAG_02489, CNAG_02488, CNAG_02487, CNAG_07626, CNAG_02473, CNAG_02470, CNAG_02465, CNAG_02464, CNAG_02458, CNAG_02455, CNAG_02441, CNAG_02440, CNAG_02439, CNAG_02436, CNAG_02435, CNAG_02430, CNAG_02423, CNAG_02420, CNAG_02415, CNAG_07631, CNAG_02409,
CNAG_02401, CNAG_02398, CNAG_02397, CNAG_02392, CNAG_02389, CNAG_07633, CNAG_02367, CNAG_02366, CNAG_02363, CNAG_02344, CNAG_02343, CNAG_02342, CNAG_02334, CNAG_07988, CNAG_02318, CNAG_02313, CNAG_02312, CNAG_02297, CNAG_02295, CNAG_02288, CNAG_02284, CNAG_02281, CNAG_07638, CNAG_07639, CNAG_07640,
CNAG_02261, CNAG_02259, CNAG_02258, CNAG_02255, CNAG_02254, CNAG_02225, CNAG_02224, CNAG_02220, CNAG_02219, CNAG_02217, CNAG_02214, CNAG_02211, CNAG_02196, CNAG_02195, CNAG_02194, CNAG_02192, CNAG_02190, CNAG_02189, CNAG_02188, CNAG_02184, CNAG_02183, CNAG_02176, CNAG_02175, CNAG_02170, CNAG_02169,
CNAG_02164, CNAG_02160, CNAG_07647, CNAG_02157, CNAG_02156, CNAG_02152, CNAG_02147, CNAG_02137, CNAG_02132, CNAG_02130, CNAG_02125, CNAG_02124, CNAG_02116, CNAG_02114, CNAG_02109, CNAG_02107, CNAG_02103, CNAG_02096, CNAG_02089, CNAG_02078, CNAG_02071, CNAG_02070, CNAG_02069, CNAG_02064, CNAG_02063,
CNAG_02058, CNAG_02057, CNAG_02053, CNAG_02052, CNAG_02050, CNAG_02049, CNAG_02048, CNAG_02046, CNAG_02045, CNAG_02041, CNAG_02040, CNAG_02032, CNAG_02030, CNAG_02027, CNAG_02026, CNAG_07651, CNAG_06524, CNAG_06527, CNAG_06531, CNAG_06532, CNAG_06542, CNAG_06551, CNAG_06552, CNAG_06554, CNAG_06555,
CNAG_06556, CNAG_06557, CNAG_06559, CNAG_06560, CNAG_06561, CNAG_07658, CNAG_06569, CNAG_07659, CNAG_07124, CNAG_06573, CNAG_06574, CNAG_06577, CNAG_06578, CNAG_06583, CNAG_06584, CNAG_06589, CNAG_06595, CNAG_06596, CNAG_06606, CNAG_06609, CNAG_06610, CNAG_06612, CNAG_06613, CNAG_06614, CNAG_06622,
CNAG_06628, CNAG_06642, CNAG_06651, CNAG_06652, CNAG_06655, CNAG_06658, CNAG_06666, CNAG_06671, CNAG_06681, CNAG_06693, CNAG_06695, CNAG_06698, CNAG_06699, CNAG_05673, CNAG_05674, CNAG_05675, CNAG_07666, CNAG_05676, CNAG_05678, CNAG_05685, CNAG_05695, CNAG_05707, CNAG_05714, CNAG_05715, CNAG_05718,
CNAG_05721, CNAG_05731, CNAG_05733, CNAG_05734, CNAG_05746, CNAG_05760, CNAG_05765, CNAG_05766, CNAG_05771, CNAG_05773, CNAG_05778, CNAG_05784, CNAG_05785, CNAG_05786, CNAG_05788, CNAG_07675, CNAG_05799, CNAG_05803, CNAG_05807, CNAG_05812, CNAG_05815, CNAG_05818, CNAG_05828, CNAG_05829, CNAG_05831,
CNAG_05835, CNAG_05838, CNAG_05843, CNAG_07678, CNAG_05858, CNAG_05860, CNAG_05861, CNAG_05864, CNAG_05866, CNAG_05867, CNAG_05868, CNAG_05869, CNAG_05870, CNAG_05871, CNAG_05872, CNAG_05873, CNAG_05882, CNAG_05885, CNAG_05889, CNAG_05894, CNAG_05910, CNAG_05913, CNAG_05915, CNAG_05916, CNAG_05921,
CNAG_05924, CNAG_05925, CNAG_05937, CNAG_05938, CNAG_07687, CNAG_07690, CNAG_07188, CNAG_07693, CNAG_07698, CNAG_07701, CNAG_05962, CNAG_05965, CNAG_05969, CNAG_05973, CNAG_06944, CNAG_07705, CNAG_07706, CNAG_07708, CNAG_03102, CNAG_03103, CNAG_03107, CNAG_03108, CNAG_03110, CNAG_03117, CNAG_03120,
CNAG_03121, CNAG_03128, CNAG_07712, CNAG_03132, CNAG_03133, CNAG_03134, CNAG_03135, CNAG_03136, CNAG_07713, CNAG_03145, CNAG_03146, CNAG_03152, CNAG_03154, CNAG_03160, CNAG_03161, CNAG_03163, CNAG_03169, CNAG_03173, CNAG_03176, CNAG_03177, CNAG_03179, CNAG_03181, CNAG_03193, CNAG_03194, CNAG_03195,
CNAG_03199, CNAG_07716, CNAG_03204, CNAG_03217, CNAG_03222, CNAG_03223, CNAG_03224, CNAG_03226, CNAG_03227, CNAG_03228, CNAG_03229, CNAG_03230, CNAG_03233, CNAG_03234, CNAG_03236, CNAG_03237, CNAG_03240, CNAG_03241, CNAG_03242, CNAG_03243, CNAG_03247, CNAG_03248, CNAG_03259, CNAG_03262, CNAG_03266,
CNAG_03273, CNAG_03279, CNAG_03288, CNAG_03292, CNAG_03307, CNAG_03314, CNAG_03315, CNAG_03316, CNAG_03328, CNAG_03336, CNAG_03337, CNAG_03339, CNAG_07723, CNAG_03346, CNAG_03354, CNAG_03366, CNAG_03370, CNAG_07725, CNAG_03385, CNAG_07727, CNAG_03388, CNAG_03401, CNAG_03404, CNAG_03405, CNAG_03412,
CNAG_03413, CNAG_03420, CNAG_03421, CNAG_03422, CNAG_03427, CNAG_03432, CNAG_03436, CNAG_03437, CNAG_07733, CNAG_03445, CNAG_03449, CNAG_03454, CNAG_03455, CNAG_03461, CNAG_03463, CNAG_03464, CNAG_07734, CNAG_03465, CNAG_03466, CNAG_03467, CNAG_03468, CNAG_07738, CNAG_03475, CNAG_03478, CNAG_03479,
CNAG_03486, CNAG_03487, CNAG_03488, CNAG_03491, CNAG_03493, CNAG_03498, CNAG_03503, CNAG_03504, CNAG_07739, CNAG_03508, CNAG_03518, CNAG_03519, CNAG_03534, CNAG_03546, CNAG_03547, CNAG_03557, CNAG_03562, CNAG_03573, CNAG_07747, CNAG_03575, CNAG_03591, CNAG_07751, CNAG_06942, CNAG_06943, CNAG_04101,
CNAG_04103, CNAG_04104, CNAG_07755, CNAG_04107, CNAG_04110, CNAG_04113, CNAG_04117, CNAG_04118, CNAG_04121, CNAG_04133, CNAG_07757, CNAG_04139, CNAG_04142, CNAG_04143, CNAG_07758, CNAG_04164, CNAG_04166, CNAG_04167, CNAG_07760, CNAG_04171, CNAG_04178, CNAG_04185, CNAG_04193, CNAG_04200, CNAG_04201,
CNAG_04202, CNAG_04210, CNAG_04216, CNAG_04217, CNAG_04243, CNAG_04244, CNAG_04256, CNAG_04258, CNAG_04262, CNAG_04268, CNAG_04269, CNAG_04280, CNAG_04281, CNAG_04282, CNAG_04285, CNAG_04291, CNAG_04295, CNAG_04299, CNAG_04305, CNAG_04309, CNAG_04313, CNAG_04320, CNAG_04323, CNAG_04329, CNAG_04330,
CNAG_04344, CNAG_04345, CNAG_04346, CNAG_04350, CNAG_04359, CNAG_04371, CNAG_04374, CNAG_04377, CNAG_04379, CNAG_04380, CNAG_04392, CNAG_04393, CNAG_04398, CNAG_04406, CNAG_04409, CNAG_04413, CNAG_07767, CNAG_07768, CNAG_04417, CNAG_07769, CNAG_04433, CNAG_07770, CNAG_04436, CNAG_04453, CNAG_04454,
CNAG_04463, CNAG_04466, CNAG_04469, CNAG_04471, CNAG_04472, CNAG_04474, CNAG_04478, CNAG_07772, CNAG_04485, CNAG_04486, CNAG_04493, CNAG_04505, CNAG_04506, CNAG_04507, CNAG_04514, CNAG_04520, CNAG_04524, CNAG_04525, CNAG_04526, CNAG_04527, CNAG_04531, CNAG_04536, CNAG_04546, CNAG_07781, CNAG_07837,
CNAG_04922, CNAG_04908, CNAG_04904, CNAG_04902, CNAG_04894, CNAG_04893, CNAG_04892, CNAG_04891, CNAG_04890, CNAG_04887, CNAG_04885, CNAG_07844, CNAG_04882, CNAG_04880, CNAG_04877, CNAG_04874, CNAG_04873, CNAG_04871, CNAG_04870, CNAG_04869, CNAG_04868, CNAG_04867, CNAG_04866, CNAG_04864, CNAG_04862,
CNAG_04860, CNAG_04855, CNAG_04853, CNAG_04850, CNAG_04846, CNAG_04842, CNAG_04837, CNAG_04836, CNAG_04835, CNAG_04831, CNAG_04819, CNAG_04818, CNAG_04815, CNAG_04804, CNAG_04801, CNAG_04794, CNAG_04788, CNAG_04784, CNAG_04783, CNAG_04782, CNAG_07848, CNAG_04774, CNAG_04766, CNAG_04759, CNAG_04757,
CNAG_04756, CNAG_04755, CNAG_04752, CNAG_07853, CNAG_07854, CNAG_04748, CNAG_04747, CNAG_04741, CNAG_04736, CNAG_04735, CNAG_07998, CNAG_04720, CNAG_04719, CNAG_04718, CNAG_04717, CNAG_04715, CNAG_04713, CNAG_07855, CNAG_04702, CNAG_04695, CNAG_04693, CNAG_04681, CNAG_04680, CNAG_04674, CNAG_08000,
CNAG_04658, CNAG_04655, CNAG_04654, CNAG_04642, CNAG_04640, CNAG_04638, CNAG_04636, CNAG_04635, CNAG_04634, CNAG_04630, CNAG_04626, CNAG_04625, CNAG_04623, CNAG_04617, CNAG_04616, CNAG_04611, CNAG_04610, CNAG_04608, CNAG_04606, CNAG_04600, CNAG_04598, CNAG_04594, CNAG_04589, CNAG_04582, CNAG_04576,
CNAG_07862, CNAG_07865, CNAG_04565, CNAG_04564, CNAG_04561, CNAG_07867, CNAG_04556, CNAG_04552, CNAG_07868, CNAG_01463, CNAG_01472, CNAG_01473, CNAG_01474, CNAG_01476, CNAG_01487, CNAG_01490, CNAG_01493, CNAG_01494, CNAG_01497, CNAG_07588, CNAG_01506, CNAG_01507, CNAG_01511, CNAG_07589, CNAG_01519,
CNAG_01524, CNAG_01525, CNAG_01526, CNAG_01527, CNAG_01530, CNAG_01538, CNAG_01539, CNAG_01545, CNAG_01547, CNAG_01551, CNAG_01552, CNAG_01562, CNAG_01563, CNAG_01567, CNAG_01576, CNAG_01579, CNAG_01585, CNAG_01601, CNAG_01602, CNAG_01603, CNAG_01611, CNAG_01612, CNAG_01613, CNAG_01640, CNAG_01645,
CNAG_01651, CNAG_01668, CNAG_01669, CNAG_01670, CNAG_01671, CNAG_01672, CNAG_01678, CNAG_01689, CNAG_01691, CNAG_01694, CNAG_01695, CNAG_01698, CNAG_01702, CNAG_01704, CNAG_08005, CNAG_01706, CNAG_01707, CNAG_01710, CNAG_01713, CNAG_01714, CNAG_01718, CNAG_01723, CNAG_01739, CNAG_01758, CNAG_07601,
CNAG_01760, CNAG_08008, CNAG_01763, CNAG_01764, CNAG_07604, CNAG_01768, CNAG_01770, CNAG_01771, CNAG_01773, CNAG_01778, CNAG_01779, CNAG_01781, CNAG_01787, CNAG_01790, CNAG_01795, CNAG_01796, CNAG_01797, CNAG_01801, CNAG_01806, CNAG_01809, CNAG_01815, CNAG_01821, CNAG_01835, CNAG_01836, CNAG_01841,
CNAG_01845, CNAG_01848, CNAG_01850, CNAG_01851, CNAG_01854, CNAG_01855, CNAG_01858, CNAG_01862, CNAG_01863, CNAG_01872, CNAG_01879, CNAG_01882, CNAG_01886, CNAG_01901, CNAG_01905, CNAG_01906, CNAG_01913, CNAG_01920, CNAG_01926, CNAG_01929, CNAG_01930, CNAG_08010, CNAG_08011, CNAG_01939, CNAG_01940,
CNAG_01941, CNAG_01953, CNAG_01954, CNAG_01960, CNAG_01964, CNAG_07613, CNAG_01972, CNAG_01973, CNAG_01977, CNAG_01982, CNAG_01983, CNAG_01985, CNAG_01994, CNAG_02001, CNAG_08013, CNAG_02008, CNAG_05990, CNAG_05991, CNAG_05992, CNAG_05993, CNAG_06000, CNAG_06009, CNAG_06010, CNAG_06016, CNAG_06017,
CNAG_06018, CNAG_06019, CNAG_06021, CNAG_06030, CNAG_06031, CNAG_06033, CNAG_06034, CNAG_06035, CNAG_06051, CNAG_07898, CNAG_07899, CNAG_06059, CNAG_06060, CNAG_06066, CNAG_06067, CNAG_06073, CNAG_06081, CNAG_06097, CNAG_06100, CNAG_07903, CNAG_06114, CNAG_06115, CNAG_08016, CNAG_06119, CNAG_06121,
CNAG_06124, CNAG_06134, CNAG_06135, CNAG_06136, CNAG_06139, CNAG_08018, CNAG_06148, CNAG_06149, CNAG_06161, CNAG_06163, CNAG_06164, CNAG_06165, CNAG_06166, CNAG_06167, CNAG_06181, CNAG_06184, CNAG_06186, CNAG_07911, CNAG_06188, CNAG_06196, CNAG_06197, CNAG_06209, CNAG_07912, CNAG_06232, CNAG_06237,
CNAG_06239, CNAG_06240, CNAG_06241, CNAG_06242, CNAG_06243, CNAG_06246, CNAG_06247, CNAG_06249, CNAG_06250, CNAG_07919, CNAG_06265, CNAG_06266, CNAG_06276, CNAG_06281, CNAG_06291, CNAG_06292, CNAG_06293, CNAG_06294, CNAG_06299, CNAG_06309, CNAG_06310, CNAG_06311, CNAG_06320, CNAG_06323, CNAG_06326,
CNAG_06327, CNAG_06330, CNAG_06331, CNAG_06334, CNAG_06336, CNAG_06337, CNAG_06338, CNAG_06343, CNAG_06346, CNAG_06347, CNAG_06349, CNAG_06354, CNAG_06362, CNAG_06365, CNAG_06369, CNAG_06374, CNAG_06382, CNAG_06389, CNAG_06390, CNAG_06411, CNAG_06415, CNAG_06416, CNAG_06424, CNAG_06427, CNAG_07938,
CNAG_06431, CNAG_06433, CNAG_06443, CNAG_06444, CNAG_06445, CNAG_06448, CNAG_06449, CNAG_06452, CNAG_06455, CNAG_06459, CNAG_06460, CNAG_06465, CNAG_06469, CNAG_06473, CNAG_06482, CNAG_06485, CNAG_07943, CNAG_06490, CNAG_06493, CNAG_06498, CNAG_06499, CNAG_06500, CNAG_06501, CNAG_06502, CNAG_06503,
CNAG_06504, CNAG_06505, CNAG_06507, CNAG_06508, CNAG_06512, CNAG_07944, CNAG_05333, CNAG_05334, CNAG_05343, CNAG_05345, CNAG_05346, CNAG_05348, CNAG_05351, CNAG_05352, CNAG_05358, CNAG_08022, CNAG_07873, CNAG_05369, CNAG_05375, CNAG_05376, CNAG_05377, CNAG_05378, CNAG_07874, CNAG_05387, CNAG_05395,
CNAG_05404, CNAG_05407, CNAG_05411, CNAG_05412, CNAG_08023, CNAG_05420, CNAG_05421, CNAG_05426, CNAG_05430, CNAG_05431, CNAG_05432, CNAG_05446, CNAG_05448, CNAG_07876, CNAG_05451, CNAG_05452, CNAG_07877, CNAG_05460, CNAG_05469, CNAG_07879, CNAG_07880, CNAG_05515, CNAG_05520, CNAG_05521, CNAG_05528,
CNAG_05534, CNAG_05535, CNAG_05539, CNAG_05542, CNAG_05543, CNAG_05546, CNAG_05547, CNAG_05548, CNAG_05550, CNAG_05581, CNAG_05582, CNAG_05586, CNAG_05587, CNAG_05588, CNAG_05592, CNAG_08028, CNAG_05599, CNAG_05600, CNAG_05601, CNAG_05613, CNAG_05615, CNAG_05622, CNAG_05628, CNAG_05632, CNAG_05639,
CNAG_05644, CNAG_05652, CNAG_05653, CNAG_05654, CNAG_05662, CNAG_05668, CNAG_07892

RNA-seq analysis - WT vs TF Deletion (indirect evidence; PMID 34624015). Strain H99. Condition: Cells grown in YPD liquid medium at 30°C for 12 hrs, diluted to A600 5.0, and spotted onto YPGlcN solid medium (1% yeast extract, 2% Bacto Peptone, 2% glucosamine, 2% Bacto Agar). Incubated at 30°C and harvested at 12 hrs. Genes negatively regulated (2091):
CNAG_00007, CNAG_00009, CNAG_00016, CNAG_00018, CNAG_00019, CNAG_00021, CNAG_00022, CNAG_00024, CNAG_00026, CNAG_00034, CNAG_00038, CNAG_00040, CNAG_07308, CNAG_00043, CNAG_00044, CNAG_00046, CNAG_00051, CNAG_00052, CNAG_00054, CNAG_00057, CNAG_00058, CNAG_00061, CNAG_00062, CNAG_00063, CNAG_00065,
CNAG_00066, CNAG_00075, CNAG_00076, CNAG_00081, CNAG_00084, CNAG_00085, CNAG_00086, CNAG_00087, CNAG_00088, CNAG_00091, CNAG_00093, CNAG_00098, CNAG_00099, CNAG_00100, CNAG_07309, CNAG_07310, CNAG_00108, CNAG_00110, CNAG_00111, CNAG_00115, CNAG_00116, CNAG_00117, CNAG_00121, CNAG_00122, CNAG_00125,
CNAG_00130, CNAG_00136, CNAG_00138, CNAG_00139, CNAG_00140, CNAG_00142, CNAG_00146, CNAG_00149, CNAG_00151, CNAG_00162, CNAG_00166, CNAG_07314, CNAG_00171, CNAG_00174, CNAG_00180, CNAG_00187, CNAG_00194, CNAG_07317, CNAG_07318, CNAG_07319, CNAG_07321, CNAG_07322, CNAG_07028, CNAG_07338, CNAG_00231,
CNAG_00232, CNAG_00235, CNAG_00236, CNAG_00237, CNAG_00238, CNAG_00240, CNAG_00250, CNAG_00254, CNAG_00256, CNAG_00259, CNAG_00261, CNAG_00265, CNAG_00266, CNAG_00278, CNAG_00280, CNAG_00283, CNAG_00285, CNAG_00286, CNAG_00288, CNAG_00289, CNAG_07347, CNAG_07349, CNAG_00305, CNAG_00307, CNAG_00311,
CNAG_07350, CNAG_00316, CNAG_07351, CNAG_00326, CNAG_00329, CNAG_00334, CNAG_00335, CNAG_07352, CNAG_07353, CNAG_07354, CNAG_00345, CNAG_00346, CNAG_00349, CNAG_00351, CNAG_00357, CNAG_00362, CNAG_00363, CNAG_00365, CNAG_00370, CNAG_00371, CNAG_00372, CNAG_00373, CNAG_00375, CNAG_00386, CNAG_00393,
CNAG_00400, CNAG_00402, CNAG_00406, CNAG_00409, CNAG_00410, CNAG_00411, CNAG_00413, CNAG_00417, CNAG_00418, CNAG_00424, CNAG_00434, CNAG_00435, CNAG_00439, CNAG_00440, CNAG_00442, CNAG_00447, CNAG_00448, CNAG_00450, CNAG_00453, CNAG_00455, CNAG_00456, CNAG_00462, CNAG_00471, CNAG_00475, CNAG_07362,
CNAG_07363, CNAG_00482, CNAG_00497, CNAG_00504, CNAG_00506, CNAG_00509, CNAG_00510, CNAG_00512, CNAG_00513, CNAG_00514, CNAG_00519, CNAG_00522, CNAG_00527, CNAG_00531, CNAG_00533, CNAG_00534, CNAG_00538, CNAG_00551, CNAG_00555, CNAG_00561, CNAG_00563, CNAG_00564, CNAG_00566, CNAG_00567, CNAG_00573,

Systematic name: CNAG_04514
Product: CMGC/MAPK protein kinase
